Organism: Homo sapiens
Source: DIANA-TarBase

Experimentally supported targets (58):
AAK1, ANO10, ATF7, ATP2B1, BICD2, BLTP3B, CCDC186, CD74, CDKN1A, COPS7A, CRTC3, DGKH, EFCAB14, ENTPD1, ERCC4, FAT2, FTH1, HIPK1, HYCC2, IER5, IFITM1, INO80D, LARP1, LASP1, MACC1,
MKNK2, MRPL10, MRPS35, NF2, NFE2L1, NRAS, PARP1, PRKAR1A, RBBP9, RBM38, RHEBL1, RP1-130H16.18, RPRD2, SEC31A, SERINC1, SERPINH1, SESN3, SF1, SLC35A4, STT3A, TAGLN2, TMEM109, TNRC6A, TNRC6C, TRAM2,
TRIM22, TTC9, UBA2, UBE2L6, USP24, WDR47, YES1, ZNF605

microRNA: hsa-miR-2110
